Chondro-Protective Effects of Shikimic Acid on Osteoarthritis via Restoring Impaired Autophagy and Suppressing the MAPK/NFKB Signaling Pathway
Chondro-Protective Effects of Shikimic Acid on Osteoarthritis via Restoring Impaired Autophagy and Suppressing the MAPK/NF-κB Signaling Pathway. Hongbo You, et al. Front Pharmacol. 2021;12:634822. PMC8354550, F9

Schematic diagram of the effect of SA on cartilage degeneration. IL-1β induces the expression pro-inflammatory factors, including iNOS, COX2, MMPs, and ADAMTS5. IL-1β stimulates the increasing of collagen X, degradation of collagen II and impairment of autophagy. Furthermore, IL-1β functions by activating the MAPK and NF-κB signaling pathways, as shown by, the increase in the level of p-ERK, p-p38, p-JNK, p-IKKα/β, p-p65, and the translocation of p65. However, SA can reverse these effects.
